Organism: Salmonella agona (strain SL483)

Sub-pathway: 4-aminobutanal from putrescine (transaminase route)
Step 1 of 1: Putrescine aminotransferase, gene patA (SeAg_B3405), UniProt B5F6B4, EC 2.6.1.82, 2.6.1.29
  an alkane-alpha,omega-diamine + 2-oxoglutarate => an omega-aminoaldehyde + L-glutamate [RHEA:18217]
  putrescine + 2-oxoglutarate => 1-pyrroline + L-glutamate + H2O [RHEA:12268]
  cadaverine + 2-oxoglutarate => 5-aminopentanal + L-glutamate [RHEA:61624]
  Cofactors: pyridoxal 5'-phosphate
  Function: Catalyzes the aminotransferase reaction from putrescine to 2-oxoglutarate, leading to glutamate and 4-aminobutanal, which spontaneously cyclizes to form 1-pyrroline. This is the first step in one of two pathways for putrescine degradation, where putrescine is converted into 4-aminobutanoate (gamma-aminobutyrate or GABA) via 4-aminobutanal. Also functions as a cadaverine transaminase in a a L-lysine degradation pathway to succinate that proceeds via cadaverine, glutarate and L-2-hydroxyglutarate.
  Evidence for the pathway: by sequence model

Pathway: putrescine degradation (amine and polyamine degradation) in Salmonella agona (strain SL483).
